SynGO synapse annotation of KCNJ11
Organism: Homo sapiens
Type: Gene Ontology causal activity model
Rationale: Patch-clamp measurements of Kir6.2 channels overexpressed in HEK cells. rule: NAS_MFCC-BP rationale: Protein has ATP-gated ion channel activity and is localized in the presynaptic membrane (show with high-resolution technique). The inference to term 'ATP-gated ion channel activity involved in regulation of presynaptic membrane potential' is trivial and non-controversial. Pinf_CC: [P70673] SyNGO ID 1500 (PMID:17883401, EM). Experimental description: Molecular biology. Using oligonucleotide primers and standard PCR methods, we engineered two parental plasmids encoding human Kir6.1 and human Kir6.2 (in pECE).

Annotated activities:
1. voltage-gated monoatomic ion channel activity involved in regulation of presynaptic membrane potential, enabled by KCNJ11 [author statement without traceable support, cell-based assay, over expression analysis, patch-clamp recording: PMID 18945825]

Gene products: KCNJ11